MNXR116216: toluene methyl-monooxygenase

Reaction: 4-nitrotoluene (MNXM10227) + 2 a reduced ferredoxin [iron-sulfur] cluster (MNXM169) + 2 H(+) (MNXM1) + O2 (MNXM735438) = 2 an oxidized ferredoxin [iron-sulfur] cluster (MNXM178) + 4-nitrobenzyl alcohol (MNXM8153) + H2O (WATER)
Mass and charge balanced.
EC numbers: 1.14.15.26 (toluene methyl-monooxygenase)

The same reaction in each source database:
- MetaCyc R361-RXN: 4-nitrotoluene + dioxygen + 2 a reduced ferredoxin [iron-sulfur] cluster + 2 H+ => 4-nitrobenzyl alcohol + 2 an oxidized ferredoxin [iron-sulfur] cluster + H2O
